Pcnt (MGI:MGI:102722)
GO-CAM causal activity model. Organism: Mus musculus.

Annotated activities:
- Pcnt acts causally upstream of or within olfactory bulb development [mutant phenotype: PMID 20096683]
- Pcnt acts causally upstream of or within neural precursor cell proliferation [mutant phenotype: PMID 20096683]
- Pcnt acts causally upstream of or within vasculature development (occurs in embryo) [mutant phenotype: PMID 25220058]
- Pcnt acts causally upstream of or within multicellular organism growth [mutant phenotype: PMID 20096683]
- Pcnt acts causally upstream of or within head development (occurs in embryo) [mutant phenotype: PMID 25220058]
- Pcnt acts causally upstream of or within cerebellar cortex morphogenesis [mutant phenotype: PMID 20096683]
- Pcnt acts causally upstream of or within camera-type eye development (occurs in embryo) [mutant phenotype: PMID 25220058]
- Pcnt acts causally upstream of or within neuron migration (results in movement of neuron) [mutant phenotype: PMID 20096683]
- Pcnt acts causally upstream of or within negative regulation of apoptotic process [mutant phenotype: PMID 20096683]
- Pcnt acts causally upstream of or within embryonic brain development (occurs in embryo) [mutant phenotype: PMID 25220058]
- Pcnt acts causally upstream of or within cilium assembly [sequence orthology: GO_REF:0000008]
- Pcnt acts causally upstream of or within embryonic heart tube development (occurs in embryo) [mutant phenotype: PMID 25220058]
- Pcnt acts causally upstream of or within mitotic spindle organization (occurs in fibroblast) [mutant phenotype: PMID 25220058]
- Pcnt acts causally upstream of or within spindle organization [direct assay: PMID 8124707]
- Pcnt acts causally upstream of or within brain morphogenesis [mutant phenotype: PMID 20096683]
- Pcnt acts causally upstream of or within kidney development (occurs in embryo) [mutant phenotype: PMID 25220058]
- Pcnt acts causally upstream of or within in utero embryonic development [mutant phenotype: PMID 20096683]
- Pcnt acts causally upstream of or within limb morphogenesis [mutant phenotype: PMID 20096683]
Other statements:
- Pcnt (located in centriole (part of cerebral cortex; part of epithelial cell)) [direct assay: PMID 15037549]
- Pcnt (located in centriole (part of ciliated epithelial cell; part of trachea epithelium)) [direct assay: PMID 15337773]
- Pcnt (located in centriole) [sequence orthology: PMID 24421332]
- Pcnt (located in centrosome (part of cerebral cortex)) [direct assay: PMID 25088364]
- Pcnt (located in centrosome (part of interneuron; part of brain)) [direct assay: PMID 20096683]
- Pcnt (located in centrosome (part of olfactory epithelial cell)) [direct assay: PMID 22031837]
- Pcnt (located in centrosome (part of primary spermatocyte; part of testis)) [direct assay: PMID 15280373]
- Pcnt (located in centrosome (part of retina; part of retinal cell)) [direct assay: PMID 22031837]
- Pcnt (located in centrosome) [sequence orthology: PMID 18207742]
- Pcnt (located in ciliary basal body (part of camera-type eye photoreceptor cell)) [direct assay: PMID 22031837]
- Pcnt (located in ciliary basal body (part of fibroblast)) [direct assay: PMID 17600711]
- Pcnt (located in ciliary basal body (part of olfactory epithelial cell)) [direct assay: PMID 22031837]
- Pcnt (located in ciliary basal body (part of retina; part of camera-type eye photoreceptor cell)) [direct assay: PMID 22031837]
- Pcnt (located in ciliary basal body) [direct assay: PMID 15337773]
- Pcnt (located in cis-Golgi network (part of skeletal muscle)) [direct assay: PMID 24145165]
- Pcnt (located in intercellular bridge (part of spermatocyte; part of testis)) [direct assay: PMID 20186884]
- Pcnt (located in microtubule organizing center (part of embryo)) [direct assay: PMID 22851319]
- Pcnt (located in microtubule organizing center) [direct assay: PMID 8124707]
- Pcnt (located in motile cilium (part of trachea epithelium; part of multiciliated epithelial cell)) [direct assay: PMID 15337773]
- Pcnt (located in pericentriolar material (part of camera-type eye photoreceptor cell; part of retina)) [direct assay: PMID 22031837]